Ortholog: brevianamide F synthase
KEGG ortholog K18281
Symbol: FTMA
EC: 6.3.2.-

Reactions catalysed:
  L-Tryptophan + L-Proline + 2 ATP <=> Brevianamide F + 2 AMP + 2 Diphosphate (R10661)

Pathways:
  Staurosporine biosynthesis (map00404)
  Metabolic pathways (map01100)
  Biosynthesis of secondary metabolites (map01110)

Modules:
  Fumitremorgin alkaloid biosynthesis, tryptophan + proline => fumitremorgin C/A (M00786)

Functional classification:
  Enzymes > 6. Ligases > 6.3  Forming carbon-nitrogen bonds > 6.3.2  Acid-D-amino-acid ligases (peptide synthases) > 6.3.2.-

Cross-references:
  RN: R10661
  COG: COG1020

References:
  Maiya S et al. The fumitremorgin gene cluster of Aspergillus fumigatus: identification of a gene encoding brevianamide F synthetase. Chembiochem 7:1062-9 (2006) doi:10.1002/cbic.200600003
